Organism: Homo sapiens

Regulation collected from pathway and interaction resources:
1. GATA4 (Transcription factor GATA-4) induces transcription of [this gene product] [TFactS, TRRUST, DoRothEA confidence D; PMID 17290010, 22539995]
2. E2F4 (Transcription factor E2F4) regulates transcription of [this gene product] [HTRIdb; PMID 17531812]
3. FOXO1 (Forkhead box protein O1) induces transcription of [this gene product] [TFactS; PMID 16492665]
4. HNF1A (Hepatocyte nuclear factor 1-alpha) induces transcription of [this gene product] [ExTRI, GEREDB, NTNU.Curated, TFactS, DoRothEA confidence D; PMID 18440731]
5. HNF4A (Hepatocyte nuclear factor 4-alpha) induces transcription of [this gene product] [ARACNe-GTEx, DoRothEA-A, HOCOMOCO, HTRI, HTRIdb, JASPAR, TRRUST, DoRothEA confidence A; PMID 17343826]
6. NR1H3 (Oxysterols receptor LXR-alpha) induces transcription of [this gene product] [HTRI, HTRIdb, DoRothEA confidence D; PMID 17396233]
7. PIAS1 (E3 SUMO-protein ligase PIAS1) induces transcription of [this gene product] [TRRUST; PMID 22539995]
8. POU2F1 (POU domain, class 2, transcription factor 1) induces transcription of [this gene product] [ExTRI, NTNU.Curated; PMID 18634911]
9. PPARG (Peroxisome proliferator-activated receptor gamma) induces transcription of [this gene product] [ExTRI, NTNU.Curated; PMID 18634911]
10. RXRA (Retinoic acid receptor RXR-alpha) induces transcription of [this gene product] [HTRI, HTRIdb, DoRothEA confidence D; PMID 17396233]
11. SMAD2 (SMAD family member 2) induces transcription of [this gene product] [GEREDB, TFactS; PMID 17290010]
12. SMAD3 (SMAD family member 3) induces transcription of [this gene product] [TFactS; PMID 17290010]
13. SMAD4 (SMAD family member 4) induces transcription of [this gene product] [TFactS; PMID 17290010]
14. Binding partners, no direction known: AGR2 [HINT, IntAct; PMID 25910212, 25416956]

Intercellular roles and location: intracellular, receptor

Target: FABP2
Identifier: P12104
Protein name: Fatty acid-binding protein, intestinal